Transcription factor: MYC (MYC proto-oncogene, bHLH transcription factor)
Organism: Homo sapiens
Source: OmniPath curated transcription factor targets (part 1 of 3)

Targets, with the resources that list them (1391):
- FAF1: ENCODE-proximal
- TTR: ENCODE-distal
- SLC6A18: ENCODE-proximal
- CLK3: SIGNOR; PMID 32453420
- SSBP1: ENCODE-proximal
- RPS19: CollecTRI, DoRothEA, DoRothEA-A, HTRI, HTRIdb, RegNetwork, TFactS, TRED; PMID 11085504, 12695333, 1280813
- TGFB2: CollecTRI, DoRothEA, DoRothEA-A, GEREDB, HTRI, HTRIdb, RegNetwork, TRED; PMID 12695333, 9196027
- ZMYND8: DoRothEA, ENCODE-proximal, ReMap
- SLC4A2: CollecTRI, DoRothEA, DoRothEA-A, HTRI, HTRIdb, RegNetwork, TRED; PMID 12695333
- POLR3D: ARACNe-GTEx, CollecTRI, DoRothEA, ENCODE-proximal, HTRI, HTRIdb; PMID 12695333
- DKC1: ARACNe-GTEx, CollecTRI, DoRothEA, DoRothEA-A, HTRI, HTRIdb, RegNetwork, TRED; PMID 12695333
- HSPA8: CollecTRI, DoRothEA, DoRothEA-A, HTRI, HTRIdb, JASPAR, RegNetwork, TFactS, TRED; PMID 11983916, 12695333
- MLLT10: ENCODE-proximal
- FSCN2: ENCODE-proximal
- LIPC (lipase C, hepatic type): ENCODE-distal
- RARA: CollecTRI, DoRothEA, DoRothEA-A, HTRI, HTRIdb, ReMap, RegNetwork, TRED; PMID 12695333
- DRC4: CollecTRI, DoRothEA, DoRothEA-A, HTRI, HTRIdb, RegNetwork, TRED; PMID 12695333
- MRPL24: ENCODE-proximal
- RPS16: CollecTRI, DoRothEA, DoRothEA-A, HTRI, HTRIdb, RegNetwork, TFactS, TRED; PMID 11085504, 12747840
- SPPL2B: ENCODE-proximal
- SELENOP: ENCODE-distal
- GSDMD: ENCODE-proximal
- PSMD6 (proteasome 26S subunit, non-ATPase 6): ENCODE-proximal
- HECTD1: ENCODE-proximal
- ERBB3: ENCODE-distal
- PSMD9: ENCODE-proximal
- PRTN3: CollecTRI, DoRothEA, DoRothEA-A, HOCOMOCO, HTRI, HTRIdb, JASPAR, RegNetwork, TRED; PMID 12695333
- RAPGEFL1 (Rap guanine nucleotide exchange factor like 1): HTRIdb; PMID 18414489
- FUT1: CollecTRI, DoRothEA, DoRothEA-A, HTRI, HTRIdb, RegNetwork, TRED; PMID 12695333
- AHSG: CollecTRI, DoRothEA, DoRothEA-A, HTRI, HTRIdb, RegNetwork, TRED; PMID 12695333
- PGAM1: KEGG
- GPATCH4: HTRIdb; PMID 18414489
- EIF3E (eukaryotic translation initiation factor 3 subunit E): ENCODE-proximal
- NUP214: ENCODE-proximal
- IMPDH1: CollecTRI, Pavlidis2021, SIGNOR; PMID 18628958
- ID3: CollecTRI, DoRothEA, DoRothEA-A, ExTRI, HTRI, HTRIdb, RegNetwork, TRED; PMID 12695333, 22564737
- PPP2R5C: DoRothEA, ENCODE-distal, ReMap
- SHISA7: ENCODE-proximal
- HIPK1: ENCODE-proximal
- IRF2: CollecTRI, DoRothEA, DoRothEA-A, HTRI, HTRIdb, RegNetwork, TRED; PMID 12695333
- RSL1D1: ENCODE-proximal
- RANBP2: ENCODE-proximal
- SURF1: CollecTRI, DoRothEA, ExTRI, NTNU.Curated, SIGNOR, TRRUST; PMID 10858544
- PRODH: CollecTRI, DoRothEA, SIGNOR, TRRUST; PMID 22615405
- SIM2: CollecTRI, DoRothEA, DoRothEA-A, HTRI, HTRIdb, RegNetwork, TRED; PMID 12695333
- EXOSC5: ENCODE-proximal
- SNHG12: ENCODE-proximal
- DHODH: CollecTRI, Pavlidis2021, SIGNOR; PMID 18628958
- OCA2 (OCA2 melanosomal transmembrane protein): CollecTRI, DoRothEA, DoRothEA-A, ENCODE-proximal, HTRI, HTRIdb, RegNetwork, TRED; PMID 12695333
- KRT1: ENCODE-distal
- AQR: CollecTRI, DoRothEA, DoRothEA-A, HTRI, HTRIdb, RegNetwork, TRED; PMID 12747840
- RPL19: CollecTRI, DoRothEA, DoRothEA-A, HTRI, HTRIdb, RegNetwork, TFactS, TRED; PMID 11085504, 12695333
- ALDH3B1: ENCODE-proximal
- ST3GAL4: CollecTRI, DoRothEA, SIGNOR, TRRUST; PMID 22547830
- EEF1A1: ENCODE-proximal
- ANAPC10: ENCODE-proximal
- ACP3: CollecTRI, DoRothEA, DoRothEA-A, HTRI, HTRIdb, RegNetwork, TRED; PMID 12695333
- LSM7: ENCODE-proximal
- TMEM126A: CollecTRI, DoRothEA, HTRI, HTRIdb; PMID 12747840
- BPIFB2: ENCODE-proximal
- ITGA5: ENCODE-distal
- SNRPB2: CollecTRI, DoRothEA, DoRothEA-A, HTRI, HTRIdb, RegNetwork, TRED; PMID 12747840
- OSGIN1: ENCODE-proximal
- APOB: HTRIdb; PMID 18414489
- QTGAL: ENCODE-proximal
- LRPPRC: ENCODE-distal
- NFKBIA (NFKB inhibitor alpha): CollecTRI, ENCODE-proximal, ExTRI; PMID 10931834
- HBB: CollecTRI, DoRothEA, ExTRI, GEREDB, HTRI, HTRIdb, NTNU.Curated; PMID 12695333, 1904416, 24725430
- PPP6R2: ENCODE-proximal
- ATP6V1G2: CollecTRI, DoRothEA, DoRothEA-A, HTRI, HTRIdb, RegNetwork, TRED; PMID 12747840
- SLC22A12: ENCODE-proximal
- RHBG: ENCODE-distal
- DDX5: CollecTRI, DoRothEA, ENCODE-proximal, RegNetwork, TFactS, TRED; PMID 11085504
- MCM7 (minichromosome maintenance complex component 7): CollecTRI, DoRothEA, DoRothEA-A, HTRI, HTRIdb, RegNetwork, TRED; PMID 12695333
- FGF9: CollecTRI, DoRothEA, DoRothEA-A, HTRI, HTRIdb, RegNetwork, TRED; PMID 12747840
- ARHGAP45: ENCODE-distal
- DCAF17 (DDB1 and CUL4 associated factor 17): ENCODE-proximal
- CCNB1: CollecTRI, DoRothEA, DoRothEA-A, GEREDB, HTRI, HTRIdb, IntAct, RegNetwork, TFactS, TRED, TRRUST; PMID 11522645, 11983916, 12747840, 19470724
- CDK6: CollecTRI, DoRothEA, ExTRI, KEGG, ReMap, RegNetwork, SIGNOR, TRED, TRRUST; PMID 12835716, 20682794, 22395148
- CCDC47: ENCODE-proximal
- APOH: ENCODE-distal
- GEMIN4: ENCODE-proximal
- WTAP: ENCODE-proximal
- TPSD1: ENCODE-proximal
- CRKL: ENCODE-proximal
- TMTC1: ENCODE-proximal
- AEBP2: ENCODE-proximal
- BRD2: CollecTRI, ENCODE-proximal, TFactS; PMID 11085504
- HMBS: CollecTRI, DoRothEA, DoRothEA-A, HTRI, HTRIdb, RegNetwork, TRED; PMID 12695333
- ALG5: CollecTRI, DoRothEA, DoRothEA-A, HTRI, HTRIdb, RegNetwork, TRED; PMID 12747840
- CATSPERD: ENCODE-proximal
- CMAS: CollecTRI, DoRothEA, DoRothEA-A, HTRI, HTRIdb, RegNetwork, TRED; PMID 12747840
- CAGE1: ENCODE-proximal
- PTRH2: ENCODE-proximal, HTRIdb; PMID 18414489
- NUCB2 (nucleobindin 2): ENCODE-distal
- BAX (BCL2 associated X, apoptosis regulator): CollecTRI, DoRothEA, DoRothEA-A, DoRothEA-reviews, ExTRI, HTRI, HTRIdb, RegNetwork, TRED; PMID 11103792, 12695333, 8845569
- GPN3: ENCODE-proximal
- BSG: CollecTRI, DoRothEA, DoRothEA-A, ExTRI, HTRI, HTRIdb, RegNetwork, TRED; PMID 12695333, 24906624
- SNX5 (sorting nexin 5): ENCODE-proximal, HTRIdb; PMID 18414489
- VPS50: HTRIdb; PMID 18414489
- NTN5: ENCODE-proximal
- CR2: CollecTRI, DoRothEA, HTRI, HTRIdb; PMID 12695333
- CASP9: CollecTRI, DoRothEA, DoRothEA-A, HTRI, HTRIdb, RegNetwork, TRED; PMID 12695333
- CCKBR: CollecTRI, DoRothEA, DoRothEA-A, HTRI, HTRIdb, RegNetwork, TRED; PMID 12695333
- CZIB: HTRIdb; PMID 18414489
- GRK4 (G protein-coupled receptor kinase 4): CollecTRI, DoRothEA, ENCODE-proximal, ExTRI, RegNetwork, TRED; PMID 23509080
- RPS5: DoRothEA, ENCODE-proximal, RegNetwork, TRED
- HYOU1: HTRIdb; PMID 18414489
- TEX14: ENCODE-proximal
- NUCLEOLIN: CollecTRI, DoRothEA, DoRothEA-A, DoRothEA-reviews, ENCODE-proximal, ExTRI, HTRI, HTRIdb, IntAct, RegNetwork, TFactS, TRED; PMID 10606642, 11983916, 12695333, 14519204, 24951594, 25018006
- TLX1: CollecTRI, DoRothEA, TRRUST; PMID 20618946
- NOTCH4: CollecTRI, DoRothEA, DoRothEA-A, HTRI, HTRIdb, RegNetwork, TRED; PMID 12695333
- MME: CollecTRI, DoRothEA, TRRUST; PMID 11519042
- SLX9: HTRIdb; PMID 18414489
- EPB42: CollecTRI, DoRothEA, DoRothEA-A, HOCOMOCO, HTRI, HTRIdb, JASPAR, RegNetwork, TRED; PMID 12695333
- RBM3 (RNA binding motif protein 3): CollecTRI, DoRothEA, ENCODE-proximal, HTRI, HTRIdb; PMID 12695333
- H2AZ1: CollecTRI, DoRothEA, ExTRI, HTRI, HTRIdb, RegNetwork, TFactS, TRED; PMID 11085504, 12695333, 18414489, 22055461
- ESD: CollecTRI, DoRothEA, DoRothEA-A, HTRI, HTRIdb, RegNetwork, TRED; PMID 12747840
- HPN: ENCODE-distal
- SFRP1: CollecTRI, DoRothEA, ENCODE-distal, ExTRI, SIGNOR, TRRUST; PMID 17485441, 20697356
- UBTF: CollecTRI, SIGNOR; PMID 15282543
- PFKM: CollecTRI, DoRothEA, SIGNOR, TFactS; PMID 10823814, 11983916
- NPIPA1 (nuclear pore complex interacting protein family member A1): ENCODE-distal
- PRDM8 (PR/SET domain 8): CollecTRI, DoRothEA, DoRothEA-A, HTRI, HTRIdb, RegNetwork, TRED; PMID 12747840
- SLC25A6: HTRIdb; PMID 18414489
- AP4B1: ENCODE-proximal
- ZC3H4: DoRothEA, ENCODE-proximal, ReMap
- ACSS1 (acyl-CoA synthetase short chain family member 1): ENCODE-proximal
- RPL13A: CollecTRI, DoRothEA, ENCODE-distal, HTRI, HTRIdb; PMID 12695333
- COL6A2: ENCODE-proximal
- BCAS1: ENCODE-proximal
- TSFM: CollecTRI, DoRothEA, HTRI, HTRIdb; PMID 12747840
- CDC25C: CollecTRI, DoRothEA, DoRothEA-A, HTRI, HTRIdb, RegNetwork, TFactS, TRED, TRRUST; PMID 12747840, 22446629
- IL11RA: CollecTRI, DoRothEA, DoRothEA-A, HTRI, HTRIdb, RegNetwork, TRED; PMID 12695333
- NME1: CollecTRI, DoRothEA, DoRothEA-A, ENCODE-proximal, ExTRI, GEREDB, HTRI, HTRIdb, Pavlidis2021, RegNetwork, TFactS, TRED; PMID 11960382, 11983916, 12695333, 14519204, 16440314, 18414489, 18628958
- CD63: CollecTRI, DoRothEA, DoRothEA-A, HTRI, HTRIdb, JASPAR, RegNetwork, TRED; PMID 12695333
- MYCBP2: CollecTRI, DoRothEA, ReMap, SIGNOR; PMID 32814769
- DCUN1D2: HTRIdb; PMID 18414489
- PECAM1: ENCODE-proximal
- NHERF2: CollecTRI, DoRothEA, DoRothEA-A, HTRI, HTRIdb, RegNetwork, TRED; PMID 12695333
- RABGGTA: ENCODE-proximal
- SLC16A1: ENCODE-proximal
- NUP35: ENCODE-proximal
- VMP1: ENCODE-proximal
- BCAS4: ENCODE-proximal
- STMN1 (stathmin 1): CollecTRI, DoRothEA, DoRothEA-A, HTRI, HTRIdb, RegNetwork, TRED; PMID 12695333
- LDHA: CollecTRI, DoRothEA, ENCODE-proximal, ExTRI, IntAct, KEGG, RegNetwork, SIGNOR, TFactS, TRED, TRRUST; PMID 11085504, 11983916, 14519204, 16319523, 9192621, 9723176
- CYCS: ENCODE-proximal
- EARS2: ENCODE-proximal
- TGFB1: CollecTRI, DoRothEA, DoRothEA-A, HTRI, HTRIdb, RegNetwork, TRED; PMID 12695333
- EIF4B: CollecTRI, DoRothEA, DoRothEA-A, ENCODE-proximal, HTRI, HTRIdb, RegNetwork, TFactS, TRED; PMID 12747840
- FUT3: CollecTRI, DoRothEA, SIGNOR, TRRUST; PMID 22547830
- MYC: CollecTRI, DoRothEA, ExTRI, FANTOM4, HTRI, HTRIdb, RegNetwork, TFactS, TRED; PMID 10467407, 10606235, 10625678, 10657901, 10672043, 10681589, 10684947, 10835425 and 148 more
- PQBP1: CollecTRI, DoRothEA, DoRothEA-A, HTRI, HTRIdb, RegNetwork, TRED; PMID 12695333
- CD320: ENCODE-proximal
- AGT: ENCODE-distal
- HDAC2: CollecTRI, DoRothEA, GEREDB, JASPAR, TRRUST; PMID 20697349
- ZBTB21: HTRIdb; PMID 18414489
- SRP54: DoRothEA, ENCODE-proximal, RegNetwork, TRED
- ZNF121: ENCODE-proximal
- ARVCF: ENCODE-proximal
- RPL37: DoRothEA, ENCODE-proximal, RegNetwork, TRED
- DOK5 (docking protein 5): ENCODE-proximal
- MRPL43 (mitochondrial ribosomal protein L43): ENCODE-proximal
- PTMA: CollecTRI, DoRothEA, DoRothEA-A, ExTRI, GEREDB, HTRI, HTRIdb, ReMap, RegNetwork, TFactS, TRED; PMID 10380878, 12695333, 1378271, 15840017, 17372028, 8196628, 8378090, 8524267 and 2 more
- DIAPH1: ENCODE-proximal
- F10: ENCODE-proximal
- RPS15: CollecTRI, DoRothEA, DoRothEA-A, HTRI, HTRIdb, RegNetwork, TRED; PMID 12695333
- AVP: CollecTRI, DoRothEA, DoRothEA-A, HTRI, HTRIdb, RegNetwork, TRED; PMID 12695333
- HBP1: CollecTRI, DoRothEA, DoRothEA-A, HTRI, HTRIdb, RegNetwork, TRED; PMID 12747840
- IRF8: ENCODE-distal
- TOP1: CollecTRI, DoRothEA, DoRothEA-A, HTRI, HTRIdb, RegNetwork, TRED; PMID 12695333
- EMC1: ENCODE-proximal
- PRPS2: CollecTRI, DoRothEA, RegNetwork, SIGNOR, TRED; PMID 18677108
- GADD45A: ARACNe-GTEx, CollecTRI, DoRothEA, DoRothEA-A, ExTRI, HTRI, HTRIdb, NTNU.Curated, TFactS; PMID 10913183, 14519204, 15021909, 15721278, 21835778, 9190899, 9811446
- MSN: CollecTRI, DoRothEA, DoRothEA-A, HTRI, HTRIdb, RegNetwork, TFactS, TRED; PMID 11085504, 12695333
- COQ4: ENCODE-proximal
- HBA1: CollecTRI, DoRothEA, DoRothEA-A, ExTRI, HTRI, HTRIdb, RegNetwork, TRED; PMID 12695333, 2463629
- CASP8AP2: CollecTRI, DoRothEA, DoRothEA-A, HTRI, HTRIdb, RegNetwork, TRED; PMID 12747840
- NME2 (NME/NM23 nucleoside diphosphate kinase 2): CollecTRI, DoRothEA, DoRothEA-A, ENCODE-proximal, ExTRI, GEREDB, HTRIdb, RegNetwork, TFactS, TRED; PMID 11960382, 14519204, 15530864, 18414489, 19435876
- XPOT: ENCODE-proximal
- FNBP1: ENCODE-distal
- CDCA7: CollecTRI, DoRothEA, ExTRI, NTNU.Curated, TRRUST; PMID 11598121, 15994934, 16580749
- WDR43: ENCODE-proximal
- ID2: CollecTRI, DoRothEA, DoRothEA-A, ExTRI, HTRI, HTRIdb, NTNU.Curated, RegNetwork, TRED, TRRUST; PMID 12447693, 12545167, 12695333, 12824180, 18437010, 18483244
- NEK8: DoRothEA, ENCODE-proximal, ReMap
- PAICS: ARACNe-GTEx, CollecTRI, DoRothEA, DoRothEA-A, ENCODE-proximal, HTRI, HTRIdb, Pavlidis2021, RegNetwork, TRED; PMID 12695333, 18628958
- PGM5: HTRIdb; PMID 18414489
- BMI1: CollecTRI, DoRothEA, ExTRI, NTNU.Curated, TRRUST; PMID 17151361, 21856782, 23342141, 23601184
- SLC19A1: CollecTRI, DoRothEA, DoRothEA-A, HTRI, HTRIdb, ReMap, RegNetwork, TRED; PMID 12695333
- WNT10B (Wnt family member 10B): CollecTRI, DoRothEA, DoRothEA-A, HTRI, HTRIdb, RegNetwork, TRED; PMID 12747840
- PRPSAP1 (phosphoribosyl pyrophosphate synthetase associated protein 1): DoRothEA, ENCODE-distal, RegNetwork, TRED
- TRB: KEGG
- BRD7: CollecTRI, DoRothEA, DoRothEA-A, ExTRI, GEREDB, HTRI, HTRIdb, TRRUST; PMID 19111069
- MACROD1 (mono-ADP ribosylhydrolase 1): ENCODE-proximal
- YDJC: ENCODE-proximal
- LINC02875: ENCODE-proximal
- ZNF217: DoRothEA, ENCODE-proximal, ReMap
- UBE2G2: DoRothEA, ENCODE-proximal, HTRIdb, RegNetwork, TRED; PMID 18414489
- METAP1D: ENCODE-proximal
- IDI1: HTRIdb; PMID 18414489
- PEX3: CollecTRI, DoRothEA, DoRothEA-A, HTRI, HTRIdb, RegNetwork, TRED; PMID 12695333
- GNL2: ENCODE-proximal
- MASP2: HTRIdb; PMID 18414489
- EMID1: ENCODE-proximal
- DCN: ENCODE-distal
- ADGRD1 (adhesion G protein-coupled receptor D1): ENCODE-proximal
- ZNF460: ENCODE-distal
- SLC2A1: CollecTRI, DoRothEA, GEREDB, KEGG, ReMap, SIGNOR; PMID 10823814
- MTF2: DoRothEA, ENCODE-distal, RegNetwork, TRED
- MSH5: ENCODE-proximal
- PRORP: ENCODE-proximal
- MARS1: DoRothEA, HTRIdb, RegNetwork, TRED; PMID 18414489
- GPR4 (G protein-coupled receptor 4): ARACNe-GTEx, CollecTRI, DoRothEA, DoRothEA-A, HTRI, HTRIdb, RegNetwork, TRED; PMID 12695333
- SLC2A4RG (SLC2A4 regulator): ENCODE-distal
- HEPACAM: ENCODE-distal
- FAM216A: ENCODE-proximal
- KDM4C: DoRothEA, ENCODE-proximal, ReMap
- TTC33: ENCODE-proximal, HTRIdb; PMID 18414489
- GNB1: HTRIdb; PMID 18414489
- FASTKD4 (FASTK mitochondrial RNA regulator 4): ENCODE-proximal
- MRPL15: ENCODE-proximal
- PHB1: CollecTRI, DoRothEA, DoRothEA-A, HTRI, HTRIdb, RegNetwork, TFactS, TRED; PMID 11983916, 12695333
- CBX3: CollecTRI, DoRothEA, DoRothEA-A, HTRI, HTRIdb, ReMap, RegNetwork, TFactS, TRED; PMID 12747840
- RAD51C (RAD51 paralog C): CollecTRI, ENCODE-proximal, ExTRI; PMID 20940401
- THBS4 (thrombospondin 4): CollecTRI, DoRothEA, DoRothEA-A, HTRI, HTRIdb, RegNetwork, TRED; PMID 12747840
- MEST (mesoderm specific transcript): HTRIdb; PMID 18414489
- VARS1: ENCODE-proximal, HTRIdb; PMID 18414489
- BAG6: ENCODE-proximal
- FUT6: ENCODE-distal
- RPL15: DoRothEA, ENCODE-proximal, HTRIdb, RegNetwork, TRED; PMID 18414489
- NTHL1: CollecTRI, DoRothEA, DoRothEA-A, HTRI, HTRIdb, RegNetwork, TRED; PMID 12695333
- CD79B: CollecTRI, DoRothEA, DoRothEA-A, HTRI, HTRIdb, RegNetwork, TRED; PMID 12695333
- RAD51: CollecTRI, DoRothEA, DoRothEA-A, ExTRI, GEREDB, HTRI, HTRIdb, Pavlidis2021, RegNetwork, TRED; PMID 12747840, 20940401
- AKAP1: CollecTRI, DoRothEA, DoRothEA-A, HTRI, HTRIdb, RegNetwork, TRED; PMID 12695333
- DTD2: ENCODE-proximal
- H4C9: CollecTRI, DoRothEA, HTRI, HTRIdb, RegNetwork, TRED; PMID 12695333, 12747840
- ZNF280B (zinc finger protein 280B): ENCODE-proximal
- PRMT6: ENCODE-proximal
- BAGE4: ENCODE-proximal
- JUN: CollecTRI, DoRothEA, DoRothEA-A, ExTRI, HTRI, HTRIdb, IntAct, RegNetwork, TRED; PMID 12695333, 12853611, 1441738
- TESC (tescalcin): ENCODE-distal
- HMOX2: ENCODE-proximal
- RACK1: ENCODE-proximal
- GSTP1: CollecTRI, DoRothEA, DoRothEA-A, HTRI, HTRIdb, RegNetwork, TRED; PMID 12695333
- FECH: CollecTRI, DoRothEA, DoRothEA-A, HTRI, HTRIdb, RegNetwork, TRED; PMID 12695333
- DDX55: ENCODE-proximal
- CCT3: CollecTRI, DoRothEA, ENCODE-proximal, TFactS; PMID 11983916
- IL2RG: ENCODE-distal
- CEBPA: CollecTRI, DoRothEA, DoRothEA-A, ExTRI, GEREDB, HTRI, HTRIdb, NTNU.Curated, RegNetwork, TFactS, TRED, TRRUST; PMID 12695333, 15681429, 15867211, 17082780, 19259613, 20097210, 7556187, 8076602
- TARS1: ENCODE-proximal
- HDAC3: CollecTRI, DoRothEA, DoRothEA-A, HTRI, HTRIdb, RegNetwork, TRED; PMID 12695333
- ZNF750: HTRIdb; PMID 18414489
- SBNO2: ENCODE-proximal
- CAD: CollecTRI, DoRothEA, ENCODE-proximal, ExTRI, IntAct, RegNetwork, TFactS, TRED, TRRUST; PMID 10567564, 10657901, 10931841, 11673469, 11983916, 12177005, 14519204, 17706770 and 4 more
- LBH: ENCODE-distal
- LYZ: ENCODE-distal
- RPL12: CollecTRI, ENCODE-distal, ENCODE-proximal, TFactS; PMID 11085504
- LIAS (lipoic acid synthetase): ENCODE-proximal
- DNLZ: ENCODE-proximal
- TRIM50: ENCODE-distal
- PSME3: DoRothEA, ENCODE-proximal, RegNetwork, TRED
- PTPN18: HTRIdb; PMID 18414489
- UBASH3A: ENCODE-distal
- CLP1: CollecTRI, DoRothEA, DoRothEA-A, HTRI, HTRIdb, RegNetwork, TRED; PMID 12747840
- MAN1A1: ENCODE-distal
- RHOG: CollecTRI, DoRothEA, DoRothEA-A, HTRI, HTRIdb, RegNetwork, TRED; PMID 12695333
- PI4KA: ENCODE-proximal
- IL6: ARACNe-GTEx, CollecTRI, DoRothEA, ExTRI, TRRUST; PMID 14689584, 19259613, 9671466
- STK11 (serine/threonine kinase 11): HTRIdb; PMID 18414489
- FCMR: ENCODE-proximal
- XPO1: CollecTRI, DoRothEA, TRRUST; PMID 22284678
- SUB1: ENCODE-distal
- CDK2: CollecTRI, DoRothEA, ExTRI, NTNU.Curated, TRRUST; PMID 12937171, 21384303, 8648097
- ACP5: CollecTRI, DoRothEA, DoRothEA-A, HTRI, HTRIdb, RegNetwork, TRED; PMID 12695333
- ZFYVE26: HTRIdb; PMID 18414489
- HSP90AB1: CollecTRI, DoRothEA, ENCODE-proximal, TFactS; PMID 11983916
- LARS1: ENCODE-proximal
- RPS12 (ribosomal protein S12): CollecTRI, ENCODE-proximal, TFactS; PMID 11085504
- PFDN6: CollecTRI, DoRothEA, DoRothEA-A, HTRI, HTRIdb, RegNetwork, TRED; PMID 12747840
- LOXHD1 (lipoxygenase homology PLAT domains 1): ENCODE-proximal
- NACA: DoRothEA, ENCODE-proximal, RegNetwork, TRED
- ENPP2: ENCODE-distal
- RPS15A: CollecTRI, DoRothEA, ENCODE-proximal, IntAct, TFactS; PMID 11085504, 14519204
- TNFRSF4: HTRIdb; PMID 18414489
- AKR1C3: ENCODE-distal
- SGSH: ENCODE-proximal
- CRIPT: CollecTRI, DoRothEA, DoRothEA-A, HTRI, HTRIdb, RegNetwork, TRED; PMID 12747840
- PCBD2: CollecTRI, DoRothEA, DoRothEA-A, HTRI, HTRIdb, RegNetwork, TRED; PMID 12747840
- FDFT1: ENCODE-distal
- CCT5: CollecTRI, DoRothEA, DoRothEA-A, ENCODE-proximal, HOCOMOCO, HTRI, HTRIdb, RegNetwork, TFactS, TRED; PMID 12747840
- SLC2A5: ENCODE-distal
- DHX40: ENCODE-proximal
- CHEK1: CollecTRI, DoRothEA, TRRUST; PMID 23269272
- PIK3C3: CollecTRI, DoRothEA, DoRothEA-A, HTRI, HTRIdb, RegNetwork, TRED; PMID 12747840
- FKBP10: ENCODE-proximal
- EPHA3: ENCODE-distal
- FTSJ3: ENCODE-proximal
- NEK3: ENCODE-distal
- ARFGAP2: CollecTRI, DoRothEA, DoRothEA-A, HTRI, HTRIdb, RegNetwork, TRED; PMID 12747840
- MYO7A (myosin VIIA): ENCODE-distal
- CDKN1A: ARACNe-GTEx, CollecTRI, DoRothEA, DoRothEA-A, ExTRI, HTRI, HTRIdb, IntAct, NTNU.Curated, SIGNOR, TFactS, TRRUST; PMID 10319992, 10920185, 11274368, 12384701, 12408820, 12408868, 12545156, 12553001 and 31 more
- IFNA13: CollecTRI, DoRothEA, TRRUST; PMID 16270532
- HSPE1: CollecTRI, DoRothEA, DoRothEA-A, ENCODE-proximal, HTRI, HTRIdb, RegNetwork, TFactS, TRED; PMID 11983916, 12695333, 14519204
- RASA3: DoRothEA, ENCODE-proximal, ReMap
- BCL2L12: CollecTRI, DoRothEA, DoRothEA-A, HTRI, HTRIdb, RegNetwork, TRED; PMID 12695333
- YARS1: ENCODE-proximal, HTRIdb; PMID 18414489
- ZNF805: ENCODE-distal
- HAMP: ENCODE-distal
- IFRD2: CollecTRI, DoRothEA, HTRI, HTRIdb; PMID 12695333
- TCF12: CollecTRI, DoRothEA, DoRothEA-A, ENCODE-distal, HTRI, HTRIdb, ReMap, RegNetwork, TRED; PMID 12695333
- GYS1: ENCODE-distal
- PSMB3: ENCODE-proximal, HTRIdb; PMID 18414489
- ATF3: CollecTRI, DoRothEA, TRRUST; PMID 21384303
- RCL1: ENCODE-proximal
- HSPD1 (heat shock protein family D (Hsp60) member 1): CollecTRI, DoRothEA, DoRothEA-A, ENCODE-proximal, ExTRI, GEREDB, HTRI, HTRIdb, ReMap, RegNetwork, TFactS, TRED; PMID 11085504, 11983916, 12695333, 14519204, 19022255, 21995449
- UQCRH: ENCODE-proximal
- GDF2: ENCODE-proximal
- IL1RN: ENCODE-distal
- TXNIP (thioredoxin interacting protein): HTRIdb; PMID 18414489
- PUM3: ENCODE-proximal
- RBM18: ENCODE-proximal
- PI3: CollecTRI, DoRothEA, HTRI, HTRIdb; PMID 12695333
- CCNA2 (cyclin A2): CollecTRI, DoRothEA, ExTRI, GEREDB, SIGNOR, TFactS, TRRUST; PMID 10713672, 12835716, 12937171, 14519204, 14729654, 7608142, 8386381
- COX7A2L: CollecTRI, DoRothEA, DoRothEA-A, HTRI, HTRIdb, RegNetwork, TRED; PMID 12747840
- TRAPPC6A: ENCODE-proximal
- POLR2E: ENCODE-proximal
- ST6GALNAC1: ENCODE-distal
- HECW2: ENCODE-distal
- NR0B2: ENCODE-distal
- TUBB2B (tubulin beta 2B class IIb): ENCODE-proximal
- AQP7: HTRIdb; PMID 18414489
- NACC1: ENCODE-distal
- HLA-B: CollecTRI, DoRothEA, ExTRI, GEREDB, NTNU.Curated, SIGNOR, TRRUST; PMID 1396976, 8206526, 8530149, 9839551
- EIF4A1: ARACNe-GTEx, CollecTRI, DoRothEA, DoRothEA-A, ENCODE-proximal, HTRI, HTRIdb, RegNetwork, TRED; PMID 12695333
- ZNF598: ENCODE-proximal
- SBK2: ENCODE-proximal
- CARS1: ENCODE-distal
- BATF: ENCODE-distal
- GAPT: ENCODE-proximal
- SMAD7: CollecTRI, DoRothEA, HTRI, HTRIdb, ReMap; PMID 12695333
- PTPRN2: ENCODE-proximal
- HDAC4 (histone deacetylase 4): DoRothEA, HTRIdb, ReMap; PMID 18414489
- SKIDA1: ENCODE-proximal
- TBX21: ENCODE-distal
- ITGB1BP1: ENCODE-distal
- EBNA1BP2: CollecTRI, DoRothEA, ExTRI, TRRUST; PMID 22169551, 24481446
- UCKL1: ENCODE-proximal
- FXYD1: ENCODE-distal
- CNN1: HTRIdb; PMID 18414489
- MRPL20: ENCODE-proximal
- LMNA: CollecTRI, DoRothEA, DoRothEA-A, HOCOMOCO, HTRI, HTRIdb, JASPAR, ReMap, RegNetwork, TRED; PMID 12695333
- MAGEC2: ENCODE-distal
- BLK: CollecTRI, DoRothEA, DoRothEA-A, HTRI, HTRIdb, RegNetwork, TRED; PMID 12695333
- USP32: ENCODE-proximal
- EPHX1: CollecTRI, DoRothEA, DoRothEA-A, HTRI, HTRIdb, RegNetwork, TRED; PMID 12695333
- TKTL1: ENCODE-distal
- RPL27A: CollecTRI, DoRothEA, DoRothEA-A, HTRI, HTRIdb, RegNetwork, TRED; PMID 12695333
- RCC1: CollecTRI, DoRothEA, DoRothEA-A, ExTRI, HTRI, HTRIdb, ReMap, RegNetwork, TFactS, TRED, TRRUST; PMID 12695333, 14519204, 9178906, 9792927
- CCDC183 (coiled-coil domain containing 183): ENCODE-distal
- LTV1: ENCODE-proximal
- PIGW: ENCODE-proximal
- MTDH: CollecTRI, DoRothEA, ExTRI, TRRUST; PMID 17088530
- WT1: CollecTRI, DoRothEA, DoRothEA-A, HTRI, HTRIdb, RegNetwork, TRED; PMID 12695333
- MTHFR (methylenetetrahydrofolate reductase): CollecTRI, DoRothEA, DoRothEA-A, HTRI, HTRIdb, RegNetwork, TRED; PMID 12695333
- OVOL2: HTRIdb; PMID 18414489
- METTL1: CollecTRI, DoRothEA, DoRothEA-A, ENCODE-proximal, HTRI, HTRIdb, RegNetwork, TFactS, TRED; PMID 12747840
- NCOA3: ENCODE-proximal
- CXXC1 (CXXC finger protein 1): CollecTRI, DoRothEA, DoRothEA-A, HTRI, HTRIdb, RegNetwork, TRED; PMID 12747840
- NAA25: KEGG
- CCDC124: ENCODE-proximal
- RPL5: CollecTRI, DoRothEA, ENCODE-proximal, RegNetwork, TFactS, TRED; PMID 11085504
- G3BP1 (G3BP stress granule assembly factor 1): ENCODE-proximal
- HSPA4: CollecTRI, DoRothEA, ExTRI, RegNetwork, TFactS, TRED, TRRUST; PMID 10446203, 14519204, 1534087, 1562593
- GTF3A: ENCODE-proximal
- STARD8: ENCODE-proximal
- NAPSA: ENCODE-distal, KEGG
- RGS11: ENCODE-proximal
- POLE3: CollecTRI, DoRothEA, DoRothEA-A, ENCODE-proximal, ExTRI, HTRI, HTRIdb, RegNetwork, TFactS, TRED; PMID 12747840, 16403426
- KEAP1 (kelch like ECH associated protein 1): ENCODE-proximal
- UHRF2: ENCODE-proximal
- DNMT1: ENCODE-proximal
- YBX1 (Y-box binding protein 1): CollecTRI, DoRothEA, ENCODE-proximal, ExTRI, FANTOM4, HTRIdb, NTNU.Curated; PMID 12080043, 18414489
- ZNF718: ENCODE-proximal
- UBE2C: CollecTRI, DoRothEA, DoRothEA-A, HTRI, HTRIdb, RegNetwork, TFactS, TRED, TRRUST; PMID 12747840, 22170434
- MEIOB: ENCODE-distal
- HOXD13 (homeobox D13): CollecTRI, DoRothEA, DoRothEA-A, HTRI, HTRIdb, RegNetwork, TRED; PMID 12695333
- TRIP6: ENCODE-proximal
- GRWD1: ENCODE-proximal
- SOAT2 (sterol O-acyltransferase 2): ENCODE-distal
- C1orf159: HTRIdb; PMID 18414489
- SRD5A1: CollecTRI, DoRothEA, DoRothEA-A, ENCODE-proximal, HTRI, HTRIdb, IntAct, RegNetwork, TRED; PMID 12695333, 24951594
- PINX1: ENCODE-proximal
- HDGF: DoRothEA, HTRIdb, ReMap; PMID 18414489
- B4GALT1: HTRIdb; PMID 18414489
- BRIP1: ENCODE-proximal
- ERMAP: HTRIdb; PMID 18414489
- TEX15: ENCODE-distal
- IARS1: ENCODE-proximal
- LMX1B: CollecTRI, DoRothEA, DoRothEA-A, HTRI, HTRIdb, RegNetwork, TRED; PMID 12747840
- CD93: ENCODE-distal
- UBA1: ENCODE-proximal
- AGRN: ENCODE-proximal
- YPEL3: HTRIdb; PMID 18414489
- FOXM1: CollecTRI, DoRothEA, DoRothEA-A, ExTRI, HTRI, HTRIdb, RegNetwork, TRED, TRRUST; PMID 12695333, 17341548, 18798339, 20658516
- CLINT1: CollecTRI, DoRothEA, DoRothEA-A, HTRI, HTRIdb, RegNetwork, TRED; PMID 12747840
- RPL35 (ribosomal protein L35): CollecTRI, ENCODE-proximal, TFactS; PMID 11085504
- H2AC7: CollecTRI, DoRothEA, HTRI, HTRIdb; PMID 12747840
- PCNA: CollecTRI, DoRothEA, ExTRI, RegNetwork, TFactS, TRED, TRRUST; PMID 11085504, 1280813111085504, 18358094, 18809243, 22911891, 7597041
- UTP25: ENCODE-proximal
- SCAND1: ENCODE-proximal
- MYCL: CollecTRI, DoRothEA, DoRothEA-A, HTRI, HTRIdb, RegNetwork, TRED; PMID 12695333
- TUBG2: CollecTRI, DoRothEA, DoRothEA-A, HTRI, HTRIdb, RegNetwork, TRED; PMID 12747840
- PCBP1: DoRothEA, ENCODE-proximal, JASPAR, ReMap
- DPYSL4: ENCODE-proximal
- KISS1: ENCODE-proximal
- AXIN2: CollecTRI, DoRothEA, ExTRI, ReMap, TRRUST; PMID 19149881, 24299953
- CDC6: HTRIdb; PMID 18414489
- MEN1: CollecTRI, DoRothEA, DoRothEA-A, HTRI, HTRIdb, RegNetwork, TRED; PMID 12695333
- G6PC3: ENCODE-proximal
- SMARCAD1: CollecTRI, DoRothEA, DoRothEA-A, HTRI, HTRIdb, RegNetwork, TRED; PMID 12747840
- DCAF11: DoRothEA, ENCODE-proximal, RegNetwork, TRED
- MOGAT2: ENCODE-distal
- FGFR3: ENCODE-distal
- CTSF: CollecTRI, DoRothEA, DoRothEA-A, HTRI, HTRIdb, RegNetwork, TRED; PMID 12695333
- SERBP1: ENCODE-proximal
- DDX31 (DEAD-box helicase 31): ENCODE-proximal
- ANKRD30BL: ENCODE-proximal
- RPS28 (ribosomal protein S28): ENCODE-proximal
- MAGEA3 (MAGE family member A3): CollecTRI, DoRothEA, DoRothEA-A, ENCODE-distal, HTRI, HTRIdb, RegNetwork, TRED; PMID 12695333
- FASN: CollecTRI, DoRothEA, DoRothEA-A, ENCODE-proximal, HTRI, HTRIdb, JASPAR, RegNetwork, TFactS, TRED; PMID 12695333, 14519204
- TMEM143: ENCODE-proximal
- GTF2H1: ENCODE-proximal
- UCHL3: ENCODE-proximal
- EIF4EBP2: CollecTRI, DoRothEA, DoRothEA-A, HTRI, HTRIdb, RegNetwork, TRED; PMID 12747840
- DTYMK: HTRIdb; PMID 18414489
- CA4: ENCODE-proximal
- TOMM20 (translocase of outer mitochondrial membrane 20): CollecTRI, DoRothEA, DoRothEA-A, HTRI, HTRIdb, RegNetwork, TRED; PMID 12695333
- KLK10 (kallikrein related peptidase 10): CollecTRI, DoRothEA, DoRothEA-A, HTRI, HTRIdb, RegNetwork, TRED; PMID 12747840
- GALK2: ENCODE-proximal
- KICS2: ENCODE-proximal
- OSBPL5: ENCODE-proximal
- PWP1: DoRothEA, ENCODE-proximal, RegNetwork, TRED
- AQP3: HTRIdb; PMID 18414489
- SECISBP2: ENCODE-proximal
- AOC3: ENCODE-distal
- DDX42: ENCODE-proximal
- TIGD5: ENCODE-proximal
- DDX25: KEGG
